Pathway figure: HIF-dependent coordination of erythropoiesis
Paper: Navigating Anemia Therapy in CKD With Hypoxia-Inducible Factor Activators: A Review. Volker H. Haase, et al. Am J Kidney Dis. 2026 May;87(5). PMC13267136, F2
Candidate Homo sapiens genes, from OCR of the figure and alias matching: IL6, HFE, TFR2, EPO, EPOR, ERFE, BMP6, HAMP, CP, HEPH, TF

Caption: HIF-dependent coordination of erythropoiesis. Schematic illustrating the relationships between HIF signaling, EPO synthesis, and systemic iron homeostasis. HIF-PHIs stabilize HIF-α, resulting in increased transcription of genes involved in erythropoiesis and iron metabolism. HIF-regulated genes are highlighted by red font, and HIF-PHI effects are indicated by red arrows and red plus or minus signs. HIF-PHIs stimulate endogenous EPO production in the kidney and liver. EPO binds to its receptor (EPOR) on erythroblasts, promoting erythroid survival and proliferation by preventing apoptosis. In response to increased erythropoietic activity, erythroid precursors secrete erythroferrone, which suppresses hepcidin production by sequestering BMP6. BMP6, produced by liver endothelial cells, normally promotes transcription of HAMP, the gene encoding hepcidin, via activation of the SMAD pathway. In the duodenum, DCYTB reduces ferric iron (Fe3+) to its ferrous form (Fe2+), which is then transported into the cytosol of enterocytes by DMT-1. DCYTB and DMT1 are primarily regulated by HIF-2.124,125 Absorbed Fe2+ is exported into the circulation via FPN, the only known cellular iron exporter. FPN surface expression is suppressed by hepcidin, and its transcription is HIF-2-regulated.126 Exported Fe2+ is oxidized to Fe3+ by HEPH or by plasma CP in the case of hepatocytes and RES cells. Fe3+ then complexes with TF for systemic delivery. TF, a HIF-regulated gene, is consistently increased in patients receiving HIF-PHIs, resulting in increased TIBC.5 Circulating TF-Fe3+ complexes are internalized via cell surface transferrin receptors. TFR1 is a transcriptional target of HIF-1 and most likely co-regulated by HIF-2.127 In CKD anemia, plasma hepcidin is increased at baseline due to diminished renal clearance and presence of proinflammatory cytokines such as IL6, a very potent inducer of hepcidin.45,46 Furthermore, inflammation suppresses erythropoiesis by inhibiting erythroid progenitor cells in the bone marrow,128–132 and EPO production in the kidney,133 contributing to anemia in CKD. Iron overload from intravenous administration can induce hepcidin by a complex interaction (indicated by dashed arrows) involving TF-bound iron, TFR1, TFR2, the homeostatic iron regulator protein HFE, hemojuvelin, BMP2 and BMP6, and their respective receptor complexes.45,46 TFR2 participates in iron sensing and regulates hepcidin production in an iron-dependent manner through its interaction with HFE and the BMPR/hemojuvelin signaling complex. Under high-iron conditions, iron-bound transferrin releases HFE from complex with TFR1. The TFR2/HFE interaction potentiates SMAD-dependent signal transduction and stimulates hepcidin production. Hepcidin binds to FPN, inducing its internalization and degradation. This limits iron absorption from the duodenum, iron recycling from macrophages (which process ~1% of senescent RBCs daily), and iron release from hepatocytes, resulting in decreased iron availability for erythropoiesis.45,46 This decreased iron availability does not cause microcytosis because hepcidin suppresses erythroblast FPN expression, thereby preserving iron and heme in erythroblasts.134,135 In contrast, absolute iron deficiency is characterized by reduced erythroblast iron and heme content. Inflammation-associated iron deficiency in CKD-related anemia is characterized by elevated serum ferritin, decreased serum iron and TIBC, and reduced hemoglobin density, as indicated by low mean corpuscular hemoglobin concentration.136 Abbreviations: BMP6, bone morphogenetic protein 6; BMPR, bone morphogenetic protein receptor; CP, ceruloplasmin; DCYTB, duodenal cytochrome b; DMT-1, divalent metal transporter 1; EPO, erythropoietin; EPOR, erythropoietin receptor; ERFE, erythroferrone; FPN, ferroportin; HAMP, hepcidin antimicrobial peptide; HEPH, enterocyte hephaestin; HFE, homeostatic iron regulator (High FE); HIF, hypoxia-inducible factor; HIF-PHIs, HIF-prolyl hydroxylase inhibitors; IL6, interleukin-6; RBCs, red blood cells; RES, reticuloendothelial; SMAD, suppressor of mothers against decapentaplegic; TIBC, total iron-binding capacity; TF, transferrin; TFR, transferrin receptor
